MLKL: pathway-derived functional interactions
Reactome functional interaction network. Organism: Homo sapiens.

- MLKL is functionally linked, without direction, to [same complex, shared input] CDC37, HSP90AA1, ITCH, RPS27A, UBA52, UBB, UBC, UBE2L3.